A compound

## Properties
  Formula: C15H13N3O4S
  Exact mass: 331.0627
  Mol weight: 331.35

## Classification
  Prodrugs [br08324.html]

Name of this compound: Piroxicam
KEGG compound C01608

## Comment
  Same as: D00127

## Cross-references
  CAS: 36322-90-4
  PubChem: 4761
  ChEBI: 8249
  NIKKAJI: J3.498C
